Organism: Canis lupus familiaris
Source: PhosphoSitePlus kinase-substrate dataset
Notation: residue and position, then seven residues on each side, with modifiable residues in lower case

Substrates (1):
- TJP2 (tight junction protein 2): S369 QLVVLRDsKQTLINI (in vivo, no information kinase)

Kinase: PKCE
